One subsystem of Fuentealb2016 - Genome-scale metabolic reconstruction (iPF215) of Piscirickettsia salmonis LF-89 (BioModels MODEL1610250000), a genome-scale metabolic model of Piscirickettsia salmonis: 1 reaction and 24 genes.

reaction | equation | compartment | EC | gene rule | PMID
DNA replication | 0.63696 dGTP + 0.98133 dATP + 0.63696 dCTP + 0.98133 TTP => DNA replication | cytoplasm | - | ((((((((((((((((((((0000000.0.peg.1021 and 0000000.0.peg.1244) and 0000000.0.peg.131) and 0000000.0.peg.1328) and 0000000.0.peg.1535) and 0000000.0.peg.1771) and 0000000.0.peg.277) and 0000000.0.peg.371) and 0000000.0.peg.481) and 0000000.0.peg.509) and 0000000.0.peg.518) and 0000000.0.peg.561) and 0000000.0.peg.562) and 0000000.0.peg.572) and 0000000.0.peg.661) and 0000000.0.peg.71) and 0000000.0.peg.732) and 0000000.0.peg.832) and 0000000.0.peg.863) and 0000000.0.peg.864) and 0000000.0.peg.972) or ((0000000.0.peg.1713 and 0000000.0.peg.1828) and 0000000.0.peg.479) | -

Subsystem: 2-biomasa ADN